MNXR107509: flavanone,2-oxoglutarate:oxygen oxidoreductase (3-hydroxylating)

Reaction: (2R,3R)-dihydrokaempferol + CO2 + succinate = 2-oxoglutarate + O2 + (2S)-naringenin
Mass and charge balanced.
EC numbers: 1.14.11.9 (flavanone 3-dioxygenase)

The same reaction in each source database:
- KEGG R02444 (flavanone,2-oxoglutarate:oxygen oxidoreductase (3-hydroxylating)): Naringenin + 2-Oxoglutarate + Oxygen <=> Dihydrokaempferol + Succinate + CO2
- MetaCyc NARINGENIN-3-DIOXYGENASE-RXN (Flavonone 3-hydroxylase; Naringenin,2-oxoglutarate 3-dioxygenase): (2S)-naringenin + 2-oxoglutarate + dioxygen => (+)-dihydrokaempferol + succinate + CO2
- Rhea 61084: (2S)-naringenin + 2-oxoglutarate + O2 = (2R,3R)-dihydrokaempferol + succinate + CO2
- ModelSEED rxn01767 (flavanone,2-oxoglutarate:oxygen oxidoreductase (3-hydroxylating); Flavanone synthase I; Flavonone 3-hydroxylase; Naringenin 3-dioxygenase; Naringenin,2-oxoglutarate 3-dioxygenase; R02444): O2 + 2-Oxoglutarate + Naringenin = CO2 + Succinate + Aromadendrin
